Organism: Aspergillus oryzae RIB40
Core enzymes: HR-PKS

Genes, in cluster order
- ppsC (AO090102000167; XP_001822399.3): lipocalin-like domain-containing protein PpsC
- ppsB (AO090102000166; XP_023091701.1): polyketide synthase PpsB
- ppsA (AO090102000165; XP_001822397.1): CoA ligase PpsA

References: PMID 32885554, doi:10.1002/cbic.202000505

The cluster makes 2,4'-dihydroxy-3'-methoxypropiophenone (FunBGCs FBGC00291).